Pathway figure: Elevation of activity impairs Erk1/2-STAT3 signaling to control p53 expression
Paper: Loss of Signal Transducer and Activator of Transcription 3 (STAT3) Signaling during Elevated Activity Causes Vulnerability in Hippocampal Neurons. Sachiko Murase, et al. J Neurosci. 2012 Oct 31;32(44):15511-15520. PMC3504487, Figure 9
Possible Homo sapiens genes, matched automatically to the figure's text: TP53, STAT3, MAPK3, MAPK1

Caption: Elevation of activity impairs Erk1/2-STAT3 signaling to control p53 expression. In mature neurons, Erk1/2 activates STAT3, and STAT3 binds and regulates p53 transcription, leading to resistance to the loss of neurotrophin-Akt survival signaling. This alternative survival pathway is impaired when neurons are challenged by elevated activity.
